Protein lipoylation via exogenous pathway in Saccharomyces cerevisiae (strain RM11-1a) (Baker's yeast)

Class: Protein modification

Sub-pathway: protein N(6)-(lipoyl)lysine from lipoate
Step 1 of 2: Putative lipoate-protein ligase A, gene AIM22, UniProt B3LQ66, EC 6.3.1.20
  L-lysyl-[lipoyl-carrier protein] + (R)-lipoate + ATP = N(6)-[(R)-lipoyl]-L-lysyl-[lipoyl-carrier protein] + AMP + diphosphate + H(+) [RHEA:49288]
  Function: Catalyzes both the ATP-dependent activation of exogenously supplied lipoate to lipoyl-AMP and the transfer of the activated lipoyl onto the lipoyl domains of lipoate-dependent enzymes.
Step 2 of 2: Putative lipoate-protein ligase A, gene AIM22, UniProt B3LQ66, EC 6.3.1.20
  L-lysyl-[lipoyl-carrier protein] + (R)-lipoate + ATP = N(6)-[(R)-lipoyl]-L-lysyl-[lipoyl-carrier protein] + AMP + diphosphate + H(+) [RHEA:49288]
